1,4-dihydroquinone
Homo sapiens, Comparative Toxicogenomics Database, MeSH C403008

1,4-dihydroquinone results in increased expression of mRNA:
- DNAJB4, GCLM (PMID 27965148)
